PPP2R5A (protein phosphatase 2, regulatory subunit B, alpha)
Signalling relations curated in SPIKE. Organism: Homo sapiens.

- Member of: PP2A (complex); PP2A-R (family)
- Interacts with: SET [PMID 17245428]; PPP2R1A (IP) [PMID 17245430]; SGO2 (Y2H) [PMID 17145710]; SGO1 (Y2H) [PMID 17145710]; PPP2R5D (Y2H) [PMID 17145710]; APC (Y2H) [PMID 10092233]; GNL3 (Y2H) [PMID 17145710]